Reaction: H2O + ABZ-Thr-Ser-Ala-Val-Leu-Gln-Ser-Gly-Phe-Arg-Tyr(NO2)Gly-NH2 <-> 2-Aminobenzoyl-TSAVLQ + Ser-Gly-Phe-Arg-Tyr(NO2)Gly-NH2 (SABIO-RK)